Possible Homo sapiens genes, matched automatically to the figure's text: CTNNB1, GSK3B, APC, STAT3, CCND1, LRP6, LRP5
Possible Mus musculus genes, matched automatically to the figure's text: Ctnnb1, Apc, Stat3, Ccnd1, Lrp6, Lrp5

Caption: Upon activation of the canonical Wnt signaling pathway, Frizzled (dark blue line) and low-density lipoprotein receptor-related protein 5/6 (LRP5/6) activate the protein Dishevelled (DSH), leading to Axin recruitment. The β-catenin (β-cat) “destruction complex”, composed of the proteins Axin, adenomatous polyposis coli (APC), glycogen synthase kinase-3 (GSK-3β) and GSK3-binding protein (GBP), is not able to phosphorylate β-cat, resulting in its accumulation and translocation into the nucleus. Interaction of nuclear β-cat with CREB-binding protein (CBP) leads to an active transcriptional complex for downstream target genes by binding to T-cell factor (TCF)- and lymphoid enhancer-binding protein (LEF)-family transcription factors. The Wnt inhibitor small molecule ICG-001 specifically binds to CBP thereby disrupting the interaction of CBP with β-cat. In the presence of Gal-4, overall β-cat levels in the cell are decreased and thus less ICG-001 is required to disrupt the interaction of CBP with β-catenin. Gal-4 can bind to axin, β-cat and APC, as shown in CRC []. Possibly, Gal-4 cross-links these components, thereby stabilizing the destruction complex, and enhancing degradation of β-cat. Furthermore, Gal-4 is shown to inhibit the IL-6/NF-kB/STAT3 pathway [], to induce expression of the Wnt signaling inhibitor protein Naked1, and is involved in maintaining p27 levels in CRC [, , ]. Collectively, these effects due to involvement of Gal-4 might contribute to reduced cell migration.
Paper: Galectin-4 expression is associated with reduced lymph node metastasis and modulation of Wnt/β-catenin signalling in pancreatic adenocarcinoma. Mina Maftouh, et al. Oncotarget. 2014 Jul;5(14):5335-5349. PMC4170638, F6
Pathway figure: Galectin-4 expression is associated with reduced lymph node metastasis and modulation of Wnt/Beta-catenin signalling in pancreatic adenocarcinoma
